Pathway figure: The mechanism behind the inhibition of the TGF-Alpha-induced HCC cell migration by raloxifene and bazedoxifene
Paper: SERMs (selective estrogen receptor modulator), acting as estrogen receptor β agonists in hepatocellular carcinoma cells, inhibit the transforming growth factor-α-induced migration via specific inhibition of AKT signaling pathway. Rie Matsushima-Nishiwaki, et al. PLoS One. 2022;17(1):e0262485. PMC8746762, F12
Text mining of the figure suggests these Homo sapiens genes: TGFA, EGFR, NDUFA13

Caption: TGF, transforming growth factor; EGFR, epidermal growth factor receptor; ER, estrogen receptor; GPR30, G protein-coupled ER; MAPK, mitogen-activated protein kinase; JNK, c-Jun N-terminal kinase; HCC, hepatocellular carcinoma.
